MNXR151564: reaction in the MetaNetX namespace

Reaction: 4-hydroxy-6-methylpretetramide (MNXM5001) + NADP(+) (MNXM5) = 4-dedimethylamino-4-oxo-anhydrotetracycline (MNXM735056) + NADPH (MNXM738702)
Not balanced or not checked.
Compounds:
- 4-hydroxy-6-methylpretetramide (MNXM5001; chebi:28464), C20H15NO7, charge 0, SMILES CC1=C2C=CC=C(O)C2=C(O)C2=C(O)C3=C(O)C(C(N)=O)=C(O)C(O)=C3C=C12
- NADP(+) (MNXM5; chebi:58349), C21H25N7O17P3, charge -3, SMILES NC(=O)C1=CC=C[N+]([C@@H]2O[C@H](COP(=O)([O-])OP(=O)([O-])OC[C@H]3O[C@@H](N4C=NC5=C4N=CN=C5N)[C@H](OP(=O)([O-])[O-])[C@@H]3O)[C@@H](O)[C@H]2O)=C1
- 4-dedimethylamino-4-oxo-anhydrotetracycline (MNXM735056; chebi:132737), C20H14NO8, charge -1, SMILES CC1=C2C=CC=C(O)C2=C(O)C2=C1C[C@H]1C(=O)C([O-])=C(C(N)=O)C(=O)[C@@]1(O)C2=O
- NADPH (MNXM738702; chebi:57783), C21H26N7O17P3, charge -4, SMILES NC(=O)C1=CN([C@@H]2O[C@H](COP(=O)([O-])OP(=O)([O-])OC[C@H]3O[C@@H](N4C=NC5=C4N=CN=C5N)[C@H](OP(=O)([O-])[O-])[C@@H]3O)[C@@H](O)[C@H]2O)C=CC1

The same reaction in each source database:
- ModelSEED rxn06918: NADP + 4-Hydroxy-6-methylpretetramide = NADPH + H+ + 4-Dedimethylamino-4-oxo-anhydrotetracycline
